5-phospho-alpha-D-ribose 1-diphosphate biosynthesis in Chromobacterium violaceum (strain ATCC 12472 / DSM 30191 / JCM 1249 / CCUG 213 / NBRC 12614 / NCIMB 9131 / NCTC 9757 / MK)

Class: Metabolic intermediate biosynthesis

Sub-pathway: 5-phospho-alpha-D-ribose 1-diphosphate from D-ribose 5-phosphate (route I)
Step 1 of 1: Ribose-phosphate pyrophosphokinase, gene prs (CV_4058), UniProt Q7NQS9, EC 2.7.6.1
  D-ribose 5-phosphate + ATP = 5-phospho-alpha-D-ribose 1-diphosphate + AMP + H(+) [RHEA:15609]
  Cofactors: Mg(2+)
  Location: Cytoplasm
  Function: Involved in the biosynthesis of the central metabolite phospho-alpha-D-ribosyl-1-pyrophosphate (PRPP) via the transfer of pyrophosphoryl group from ATP to 1-hydroxyl of ribose-5-phosphate (Rib-5-P).
  Evidence for the pathway: by sequence model

Sub-pathway: 5-phospho-alpha-D-ribose 1-diphosphate from D-ribose 5-phosphate (route II)
Step 3 of 3: Ribose 1,5-bisphosphate phosphokinase PhnN, gene phnN (CV_1849), UniProt Q7NWY0, EC 2.7.4.23
  alpha-D-ribose 1,5-bisphosphate + ATP = 5-phospho-alpha-D-ribose 1-diphosphate + ADP [RHEA:20109]
  Evidence for the pathway: by sequence model
